UDP-glucose 6-dehydrogenase (gene UGDH, UniProt O60701, HMDBP00907, locus 4p15.1); also called UDP-Glc dehydrogenase, UDP-GlcDH, UDPGDH

Organism: Homo sapiens
EC: 1.1.1.22
General function: Involved in oxidoreductase activity
Specific function: Involved in the biosynthesis of glycosaminoglycans; hyaluronan, chondroitin sulfate, and heparan sulfate.
Domains: UDPG_MGDP_dh (PF00984), UDPG_MGDP_dh_C (PF03720), UDPG_MGDP_dh_N (PF03721)

Reactions:
reaction R00286 (experimental data)

Associated metabolites:
Uridine diphosphate glucuronic acid; Uridine diphosphate glucose; NAD; NADH; Water; Hydrogen Ion

Pathways:
Amino sugar and nucleotide sugar metabolism (map00520); Ascorbate and aldarate metabolism (map00053); Galactosemia II (GALK) (SMP00495); Galactosemia III (SMP00496); Glycogen synthetase deficiency (SMP00552); Glycogenosis, Type III. Cori disease, Debrancher glycogenosis (SMP00553); Glycogenosis, Type IV. Amylopectinosis, Anderson disease (SMP00554); Glycogenosis, Type VI. Hers disease (SMP00555); Mucopolysaccharidosis VI. Sly syndrome (SMP00556); Nucleotide Sugars Metabolism (SMP00010); Pentose and glucuronate interconversions (map00040); Starch and sucrose metabolism (map00500); Starch and Sucrose Metabolism (SMP00058); Sucrase-isomaltase deficiency (SMP00557); UDP-alpha-D-glucuronate biosynthesis

Gene Ontology:
Biological process: UDP-glucose metabolic process; UDP-glucuronate biosynthetic process; gastrulation with mouth forming second; glycosaminoglycan biosynthetic process; xenobiotic metabolic process
Cellular component: cytosol
Function: oxidoreductase activity, acting on ch-oh group of donors; oxidoreductase activity, acting on the ch-oh group of donors, nad or nadp as acceptor; nad or nadh binding; binding; nucleotide binding; catalytic activity; oxidoreductase activity
Molecular function: electron carrier activity; NAD binding; UDP-glucose 6-dehydrogenase activity
Process: oxidation reduction; metabolic process

References:
PMID 15489334, PMID 19608861, PMID 9737970, PMID 9850599